#; gapB-speD

Organism: Bacillus subtilis 168
Source: DBTBS 4.1

Genes; Synonyms; Direction; Genome position; function, COG ID and conserved groups, where given
gapB; -; 2967032..2968054; COG0057G; gapA-BAC-2 stu1788-LAB
speD; ytcF; -; 2966413..2966793; COG1586E; speD-BAC
Operon evidence: Northern blotting (1.8 kb transcript)
Reference: Sekowska A, et al. (2000)
Comments: The internal promoter in front of speD leads to a 0.6 kb monocistronic speD transcript.
Binding factor
Regulation; Location; Absolute position; Binding seq.(cis-element); Experimental evidence
YqzB; Negative; -40:+42; 2968059..2968140; ATGTACTGGCGAATTTGTTTTAATGTGTTATACTAATTTTAGATAGTAACAAATTAGGATGGCATAATTGATAAGGGGTGTC
Servant P, et al. (2005): RG DB GS FT
SigA; Promoter; -48:+10; 2968091..2968148; TTATCAATATGTACTGGCGAATTTGTTTTAATGTGTTATACTAATTTTAGATAGTAAC
Servant P, et al. (2005): PE
SigA; Promoter; -40:+6; 2966927..2966972; GCACCTTGCAAATTAGACTTAAACACAGTATACTATTTTTCGTGAA
Sekowska A, et al. (2000): PE NB
Terminator sequence; Absolute position; Position from stop codon; Free energy [kcal/mol]
Downstream of
CAAAGGGAGCTGAAGCTAGAAAGCCATTATGCGCTTTTTAGCTTATGCTCCTTTTATTTTTATAAA >>>>>>>>>>>>>>>>>>>>> <<<<<<<<<<<<<<<<<<<<<<
speD
